Pathway figure: Targeting the AMPK pathway for the treatment of Type 2 diabetes
Paper: Targeting the AMPK pathway for the treatment of Type 2 diabetes. Benoît Viollet, et al. Front Biosci (Landmark Ed). ;14:3380-3400. PMC2677695, Figure 2

Caption: AMPK is activated by phosphorylation of Thr 172 catalysed by LKB1:STRAD:MO25 complex in response to increase in the AMP/ATP ratio and by CaMKKβ in response to elevated Ca2+ levels. Thr172 is dephosphorylated by PP2C protein phosphatase switching active AMPK to the inactive form.
